SLC3A2: pathway-derived functional interactions
Reactome functional interaction network. Organism: Homo sapiens.

SLC3A2 is acted on by [expression control] JUN.
SLC3A2 is functionally linked, without direction, to [same complex, shared input] BSG.
SLC3A2 is functionally linked, without direction, to [same complex] SLC7A10, SLC7A11, SLC7A5, SLC7A6, SLC7A7, SLC7A8, SLC7A9.